Operon: ydhS
Organism: Escherichia coli K-12 MG1655
Source: RegulonDB 14.5
Location: 1747131-1748735, forward strand
Promoter sequences: the transcription start is the capital letter

Genes in order:
1. ydhS (b1668): FAD/NAD(P) binding domain-containing protein YdhS

Transcription units:
- ydhS; repressed by GlaR. Weak evidence.
